Echothiophate Iodide
Homo sapiens, Comparative Toxicogenomics Database, MeSH D004456

Echothiophate Iodide binds to protein:
- ALB (PMID 15525694)

Echothiophate Iodide results in decreased activity of protein:
- BCHE (PMID 16213467)

Interactions in context:
- Echothiophate Iodide inhibits the reaction [BCHE protein results in increased hydrolysis of Butyrylthiocholine] (PMID 21802514)
